RHEA:40935: a 1-acylglycerone 3-phosphate + hexadecan-1-ol = 1-O-hexadecylglycerone 3-phosphate + a fatty acid + H(+)

Left side:
- a 1-acylglycerone 3-phosphate [1-acylglycerone 3-phosphate(2−)]: CHEBI:57534; formula C4H4O7PR, charge -2; SMILES *C(=O)OCC(=O)COP(=O)([O-])[O-]
- hexadecan-1-ol: CHEBI:16125; formula C16H34O, charge 0; SMILES CCCCCCCCCCCCCCCCO
Right side:
- 1-O-hexadecylglycerone 3-phosphate [1-palmitylglycerone 3-phosphate(2−)]: CHEBI:77429; formula C19H37O6P, charge -2; SMILES CCCCCCCCCCCCCCCCOCC(=O)COP(=O)([O-])[O-]
- a fatty acid [fatty acid anion]: CHEBI:28868; formula CO2R, charge -1; SMILES *C(=O)[O-]
- H(+) [hydron]: CHEBI:15378; formula H, charge 1; SMILES [H+]
Reaction SMILES (left to right): *C(=O)OCC(=O)COP(=O)([O-])[O-].CCCCCCCCCCCCCCCCO>>CCCCCCCCCCCCCCCCOCC(=O)COP(=O)([O-])[O-].*C(=O)[O-].[H+]
Status: approved, chemically balanced.

Literature: PMID:9295290
